Timm44 (MGI:MGI:1343262)
Organism: Mus musculus
Type: Gene Ontology causal activity model

Other statements:
- Timm44 (located in mitochondrial inner membrane) [high throughput direct assay: PMID 12865426]
- Timm44 (located in mitochondrion (part of brain)) [high throughput direct assay: PMID 14651853]
- Timm44 (located in mitochondrion (part of heart)) [high throughput direct assay: PMID 14651853]
- Timm44 (located in mitochondrion (part of liver)) [high throughput direct assay: PMID 14651853]
- Timm44 (located in mitochondrion (part of metanephros)) [high throughput direct assay: PMID 14651853]
- Timm44 (located in mitochondrion) [high throughput direct assay: PMID 18614015]